DECR1 (Homo sapiens): relations recorded in Comparative Toxicogenomics Database
This database curates links between chemicals and genes. Its gene-to-gene pairs are inferred by rule, often only because both genes are linked to the same chemical, so the cited papers may not show a direct effect.

DECR1 has its expression controlled by FGF2 [PMID 37664457]; INS [PMID 28628672]; NOG [PMID 27188386].
DECR1 has its state changed by AQP7 [PMID 11972053, 32406909]; AQP9 [PMID 11972053, 19341753, 32406909]; AS3MT [PMID 28537708, 32406909]; CTSL [PMID 23968587, 32406909]; GSTO1 [PMID 16930657, 32406909]; PNP [PMID 12928150, 19248796, 32406909]; SLCO1B1 [PMID 16479312, 32406909].
DECR1 is affected by 2-methylcholine [PMID 21179406]; 3-isobutyl-1-methyl-7H-xanthine [PMID 28628672]; 4,4'-sulfonyldiphenol [PMID 34186270]; Arsenic Trioxide [PMID 22521957]; Bisphenol B [PMID 34186270]; GW 4064 [PMID 30611723]; Resveratrol [PMID 23557933]; arsenite(3-) [PMID 32406909]; atrazine [PMID 22378314]; azoxystrobin [PMID 33512557]; benzo[a]pyrene [PMID 23735875, 32234424]; bisphenol A [PMID 28628672, 32145629, 34186270, 37567409]; bisphenol F [PMID 34186270]; cadmium atom [PMID 24376830, 35301059]; cisplatin [PMID 27594783]; cobalt dichloride [PMID 19376846, 24386269]; copper(II) sulfate [PMID 19549813]; cyclosporin A [PMID 19770486, 20106945, 25562108, 27989131]; dexamethasone [PMID 28628672]; dicrotophos [PMID 28302478]; dorsomorphin [PMID 27188386]; ethyl methanesulfonate [PMID 23649840]; farnesol [PMID 30611723]; indometacin [PMID 28628672]; ivermectin [PMID 32959892].
DECR1 is affected by nickel atom [PMID 23195993]; niclosamide [PMID 22576131]; oleic acid [PMID 30611723]; paracetamol [PMID 25704631, 29067470, 33387578]; perfluorooctanoic acid [PMID 26879310, 34958885]; quercetin [PMID 21632981]; rotenone [PMID 28374803, 33512557]; sunitinib [PMID 31533062]; trichostatin A [PMID 24935251, 26272509, 27188386]; tunicamycin [PMID 22378314]; urethane [PMID 28818685]; valproic acid [PMID 23179753, 24383497, 25716160, 26272509, 27188386, 29154799].
DECR1 is in a complex with G3BP1.